SH2D1A (Homo sapiens): relations recorded in Comparative Toxicogenomics Database

SH2D1A is affected by 2-palmitoylglycerol [PMID 37199045]; amiodarone [PMID 19774075]; benzo[a]pyrene [PMID 27901495]; nickel atom [PMID 24768652, 25583101]; polychlorobiphenyl [PMID 21334430]; rofecoxib [PMID 17070997]; tamibarotene [PMID 17229644].